Relations of Homo sapiens LINC02542 in Comparative Toxicogenomics Database, through Pathway Commons

LINC02542 is affected by benzo[a]pyrene [PMID 30157460].